Organism: Mus musculus
Assembly: Heterotrimer.

Components:
- Lamc1 (Laminin subunit gamma-1, UniProt P02468), 1 copy
- Lamb1 (Laminin subunit beta-1, UniProt P02469), 1 copy
- Lama4 (Laminin subunit alpha-4, UniProt P97927), 1 copy

Evidence: biological system reconstruction evidence based on inference from background scientific knowledge used in manual assertion (ECO:0005547)
References: PMID 17453709

Complex: Laminin-411 complex
Complex Portal accession: CPX-3015
Also called: LM-411; Laminin-8 complex

Major component of basment membranes which binds to cells via a high affinity, cell-surface receptor. Role in the attachment, migration and organization of cells into tissues during embryonic development by interacting with other extracellular matrix components. Implicated in the regulation of endothelial cell survival, as well as endothelial cell migration and adhesion, which occurs in association with the activation of the Rac1 small GTPase.

Properties: Complex glycoprotein, consisting of three different polypeptide chains (alpha, beta, gamma), which are bound to each other by disulfide bonds into a cross-shaped molecule comprising one long and three short arms with globules at each end.

Gene Ontology: laminin-8 complex (GO:0043257); extracellular matrix structural constituent (GO:0005201); regulation of cell migration (GO:0030334); regulation of embryonic development (GO:0045995); regulation of cell adhesion (GO:0030155)